1. Barrier (PW064700)

Organism: Homo sapiens
Category: Signaling

Proteins:
5'-nucleotidase (NT5E, P21589)

Compounds and other labels in the diagram:
1-Methylhistidine; Organic halide